iAPECO1_1312: Alternate Carbon Metabolism
Organism: Escherichia coli APEC O1
172 reactions and 149 genes.

reaction | equation | compartment | EC | gene rule | PMID
AAMYL: Alpha-amylase | 1,4-alpha-D-glucan => Maltohexaose | cytosol | - | APECO1_RS10290 | -
AMALT4: Amylomaltase (maltohexaose) | Maltose + Maltohexaose => D-Glucose + Maltoheptaose | cytosol | 2.4.1.25 | APECO1_RS19540 | -
GLCATr: D-glucose O-acetyltransferase | Acetyl-CoA + D-Glucose <=> 6-Acetyl-D-glucose + CoA | cytosol | 2.3.1.79 | APECO1_RS02330 | -
XYLI2: Xylose isomerase | D-Glucose <=> D-Fructose | cytosol | 5.3.1.5 | APECO1_RS20440 | -
HEX7: Hexokinase (D-fructose:ATP) | ATP + D-Fructose => ADP + D-Fructose 6-phosphate + H+ | cytosol | 2.7.1.1, 2.7.1.4 | APECO1_RS02010 | -
ALLULPE: Allulose 6-phosphate epimerase | Allulose 6-phosphate <=> D-Fructose 6-phosphate | cytosol | 5.1.3.- | APECO1_RS23400 | -
F6PP: D-fructose 6-phosphate phosphatase | D-Fructose 6-phosphate + H2O => D-Fructose + Phosphate | cytosol | - | APECO1_RS03990 | -
M1PD: Mannitol-1-phosphate 5-dehydrogenase | D-Mannitol 1-phosphate + NAD+ <=> D-Fructose 6-phosphate + H+ + NADH | cytosol | 1.1.1.17 | APECO1_RS20595 | -
MAN6PI: Mannose-6-phosphate isomerase | D-Mannose 6-phosphate <=> D-Fructose 6-phosphate | cytosol | 5.3.1.8 | APECO1_RS08660 | -
SBTPD: Sorbitol-6-phosphate dehydrogenase | NAD+ + D-Sorbitol 6-phosphate <=> D-Fructose 6-phosphate + H+ + NADH | cytosol | 1.1.1.140 | APECO1_RS15400 | -
MLTP3: Maltodextrin phosphorylase (maltoheptaose) | Maltoheptaose + Phosphate <=> D-Glucose 1-phosphate + Maltohexaose | cytosol | 2.4.1.1 | APECO1_RS19545 | -
MLTP2: Maltodextrin phosphorylase (maltohexaose) | Maltohexaose + Phosphate <=> D-Glucose 1-phosphate + Maltopentaose | cytosol | 2.4.1.1 | APECO1_RS19545 | -
MLTP1: Maltodextrin phosphorylase (maltopentaose) | Maltopentaose + Phosphate <=> D-Glucose 1-phosphate + Maltotetraose | cytosol | 2.4.1.1 | APECO1_RS19545 | -
PGMT: Phosphoglucomutase | D-Glucose 1-phosphate <=> D-Glucose 6-phosphate | cytosol | 5.4.2.2, 5.4.2.8, 5.4.2.5 | APECO1_RS15315 or APECO1_RS03355 | -
TRE6PS: Alpha,alpha-trehalose-phosphate synthase (UDP-forming) | D-Glucose 6-phosphate + UDPglucose => H+ + Alpha,alpha'-Trehalose 6-phosphate + UDP | cytosol | 2.4.1.15 | APECO1_RS10130 | -
TRE6PH: Trehalose-6-phosphate hydrolase | H2O + Alpha,alpha'-Trehalose 6-phosphate => D-Glucose 6-phosphate + D-Glucose | cytosol | 3.2.1.93, 3.2.1.122 | APECO1_RS24625 | -
TRE6PP: Trehalose-phosphatase | H2O + Alpha,alpha'-Trehalose 6-phosphate => Phosphate + Trehalose | cytosol | 3.1.3.12 | APECO1_RS10135 | -
TREH: Alpha,alpha-trehalase | H2O + Trehalose => 2 D-Glucose | cytosol | 3.2.1.28 | APECO1_RS20170 | -
UGLT: UDPglucose--hexose-1-phosphate uridylyltransferase | Alpha-D-Galactose 1-phosphate + UDPglucose <=> D-Glucose 1-phosphate + UDPgalactose | cytosol | 2.7.7.12 | APECO1_RS03660 | -
UDPG4E: UDPglucose 4-epimerase | UDPglucose <=> UDPgalactose | cytosol | 5.1.3.2 | APECO1_RS03665 | -
AMALT2: Amylomaltase (maltotetraose) | Maltose + Maltotetraose => D-Glucose + Maltopentaose | cytosol | 2.4.1.25 | APECO1_RS19540 | -
AMALT3: Amylomaltase (maltopentaose) | Maltose + Maltopentaose => D-Glucose + Maltohexaose | cytosol | 2.4.1.25 | APECO1_RS19540 | -
MLTG4: Maltodextrin glucosidase (maltohexaose) | H2O + Maltohexaose => D-Glucose + Maltopentaose | cytosol | 3.2.1.20 | APECO1_RS02050 | -
MLTG3: Maltodextrin glucosidase (maltopentaose) | H2O + Maltopentaose => D-Glucose + Maltotetraose | cytosol | 3.2.1.20, 3.2.1.74 | APECO1_RS02050 | -
MLTG2: Maltodextrin glucosidase (maltotetraose) | H2O + Maltotetraose => D-Glucose + Maltotriose | cytosol | - | APECO1_RS02050 | -
AMALT1: Amylomaltase (maltotriose) | Maltose + Maltotriose => D-Glucose + Maltotetraose | cytosol | 2.4.1.25 | APECO1_RS19540 | -
MLTG1: Maltodextrin glucosidase (maltotriose) | H2O + Maltotriose => D-Glucose + Maltose | cytosol | 3.2.1.20 | APECO1_RS02050 | -
MALTATr: Maltose O-acetyltransferase | Acetyl-CoA + Maltose <=> Acetyl-maltose + CoA | cytosol | 2.3.1.79 | APECO1_RS02330 | -
MLTG5: Maltodextrin glucosidase (maltoheptaose) | H2O + Maltoheptaose => D-Glucose + Maltohexaose | cytosol | 3.2.1.20 | APECO1_RS02050 | -
A5PISO: Arabinose-5-phosphate isomerase | D-Ribulose 5-phosphate <=> D-Arabinose 5-phosphate | cytosol | 5.3.1.13 | APECO1_RS18435 or APECO1_RS15415 | -
AAMYLpp: Alpha-amylase (periplasm) | 1,4-alpha-D-glucan => Maltohexaose | periplasm | - | APECO1_RS20470 | -
AB6PGH: Arbutin 6-phosphate glucohydrolase | Arbutin 6-phosphate + H2O => D-Glucose 6-phosphate + Hydroquinone | cytosol | 3.2.1.86 | APECO1_RS16465 | -
ACACCT: Acetyl-CoA:acetoacetyl-CoA transferase | Acetoacetate + Acetyl-CoA => Acetoacetyl-CoA + Acetate | cytosol | 2.8.3.9, 2.8.3.8 | APECO1_RS12400 and APECO1_RS12405 | -
ACNML: N-Acetylneuraminate lyase | N-Acetylneuraminate => N-Acetyl-D-mannosamine + Pyruvate | cytosol | 4.1.3.3 | APECO1_RS18540 | -
AMANK: N-acetyl-D-mannosamine kinase | N-Acetyl-D-mannosamine + ATP => N-Acetyl-D-mannosamine 6-phosphate + ADP + H+ | cytosol | 2.7.1.60 | APECO1_RS18525 | -
AMANAPEr: N-acetylmannosamine 6-phosphate epimerase | N-Acetyl-D-mannosamine 6-phosphate <=> N-Acetyl-D-glucosamine 6-phosphate | cytosol | 5.1.3.9 | APECO1_RS18530 | -
AGDC: N-acetylglucosamine-6-phosphate deacetylase | N-Acetyl-D-glucosamine 6-phosphate + H2O => Acetate + D-Glucosamine 6-phosphate | cytosol | 3.5.1.25 | APECO1_RS03240 | -
G6PDA: Glucosamine-6-phosphate deaminase | D-Glucosamine 6-phosphate + H2O => D-Fructose 6-phosphate + Ammonium | cytosol | 3.5.99.6 | APECO1_RS03245 | -
DDPGALA: 2-dehydro-3-deoxy-6-phosphogalactonate aldolase | 2-Dehydro-3-deoxy-D-galactonate 6-phosphate <=> Glyceraldehyde 3-phosphate + Pyruvate | cytosol | 4.1.2.21, 4.1.2.55 | APECO1_RS21100 | -
TGBPA: Tagatose-bisphosphate aldolase | D-Tagatose 1,6-biphosphate <=> Dihydroxyacetone phosphate + Glyceraldehyde 3-phosphate | cytosol | 4.1.2.40 | (APECO1_RS18115 and APECO1_RS18150) or (APECO1_RS11735 and APECO1_RS11740) | -
FCLPA: L-fuculose 1-phosphate aldolase | L-Fuculose 1-phosphate <=> Dihydroxyacetone phosphate + L-Lactaldehyde | cytosol | 4.1.2.17 | APECO1_RS15575 or APECO1_RS15880 | -
G3PD2: Glycerol-3-phosphate dehydrogenase (NADP) | Glycerol 3-phosphate + NADP+ <=> Dihydroxyacetone phosphate + H+ + NADPH | cytosol | 1.1.1.94 | APECO1_RS20650 | -
RMPA: Rhamnulose-1-phosphate aldolase | L-Rhamnulose 1-phosphate <=> Dihydroxyacetone phosphate + L-Lactaldehyde | cytosol | 4.1.2.19 | APECO1_RS22265 | -
LCADi: Lactaldehyde dehydrogenase | H2O + L-Lactaldehyde + NAD+ => 2 H+ + L-Lactate + NADH | cytosol | 1.2.1.22 | APECO1_RS07885 | -
LCARS: Lacaldehyde reductase (S-propane-1,2-diol forming) | H+ + L-Lactaldehyde + NADH <=> (S)-Propane-1,2-diol + NAD+ | cytosol | 1.1.1.77 | APECO1_RS15875 | -
MCITL2: Methylisocitrate lyase | Methylisocitrate <=> Pyruvate + Succinate | cytosol | 4.1.3.30 | APECO1_RS01785 | -
PPCSCT: Propanoyl-CoA: succinate CoA-transferase | Propanoyl-CoA + Succinate => Propionate (n-C3:0) + Succinyl-CoA | cytosol | 2.8.3.1 | APECO1_RS16535 | -
ACCOAL: Acetate-CoA ligase (ADP-forming) | ATP + CoA + Propionate (n-C3:0) => ADP + Phosphate + Propanoyl-CoA | cytosol | 6.2.1.13 | APECO1_RS23285 | -
MCITS: 2-methylcitrate synthase | H2O + Oxaloacetate + Propanoyl-CoA => 2-Methylcitrate + CoA + H+ | cytosol | 2.3.3.5 | APECO1_RS01790 | -
MCITD: 2-methylcitrate dehydratase | 2-Methylcitrate => Cis-2-Methylaconitate + H2O | cytosol | 4.2.1.79 | APECO1_RS01795 | -
MICITDr: 2-methylisocitrate dehydratase | Cis-2-Methylaconitate + H2O <=> Methylisocitrate | cytosol | 4.2.1.99 | APECO1_RS00650 | -
PTA2: Phosphate acetyltransferase | Phosphate + Propanoyl-CoA => CoA + Propanoyl phosphate | cytosol | 2.3.1.8, 2.3.1.222 | pta | -
PPAKr: Propionate kinase | ADP + Propanoyl phosphate <=> ATP + Propionate (n-C3:0) | cytosol | 2.7.2.15 | APECO1_RS18060 | -
MMM: Methylmalonyl-CoA mutase | Succinyl-CoA => (S)-Methylmalonyl-CoA | cytosol | - | APECO1_RS16535 | -
MMM2: Methylmalonyl-CoA mutase | Succinyl-CoA => (R)-Methylmalonyl-CoA | cytosol | 5.4.99.2 | APECO1_RS16535 | -
ACM6PH: N-acetylmuramate 6-phosphate hydrolase | N-acetylmuramate 6-phosphate + H2O => N-Acetyl-D-glucosamine 6-phosphate + D-Lactate | cytosol | 4.2.1.126 | APECO1_RS13655 | -
ADNUC: Adenosine hydrolase | Adenosine + H2O => Adenine + D-Ribose | cytosol | 3.2.2.8, 3.2.2.7, 3.2.2.1 | APECO1_RS00150 | -
RBK: Ribokinase | ATP + D-Ribose => ADP + H+ + Alpha-D-Ribose 5-phosphate | cytosol | 2.7.1.15 | APECO1_RS21400 | -
R5PP: Ribose 5-phosphate phosphatase | H2O + Alpha-D-Ribose 5-phosphate => Phosphate + D-Ribose | cytosol | - | APECO1_RS03990 | -
PPM: Phosphopentomutase | Alpha-D-Ribose 1-phosphate <=> Alpha-D-Ribose 5-phosphate | cytosol | 5.4.2.7, 5.4.2.2 | APECO1_RS19355 or APECO1_RS25560 | -
ALDD4: Aldehyde dehydrogenase (butanal, NAD) | Butanal + H2O + NAD+ => Butyrate (n-C4:0) + 2 H+ + NADH | cytosol | - | - | -
BUTCT: Acetyl-CoA:butyrate-CoA transferase | Acetyl-CoA + Butyrate (n-C4:0) => Acetate + Butanoyl-CoA | cytosol | 2.8.3.8 | APECO1_RS12400 and APECO1_RS12405 | -
ALCD19: Alcohol dehydrogenase (glycerol) | D-Glyceraldehyde + H+ + NADH <=> Glycerol + NAD+ | cytosol | 1.1.1.72, 1.1.1.21 | APECO1_RS01845 | -
GLYCDx: Glycerol dehydrogenase | Glycerol + NAD+ => Dihydroxyacetone + H+ + NADH | cytosol | 1.1.1.6 | gldA | -
DHAPT: Dihydroxyacetone phosphotransferase | Dihydroxyacetone + Phosphoenolpyruvate => Dihydroxyacetone phosphate + Pyruvate | cytosol | 2.7.1.121 | APECO1_RS06360 and APECO1_RS06355 and APECO1_RS06350 and ptsH and APECO1_RS13605 | -
GLYK: Glycerol kinase | ATP + Glycerol => ADP + Glycerol 3-phosphate + H+ | cytosol | 2.7.1.30 | APECO1_RS22395 | -
G3PT: Glycerol-3-phosphatase | Glycerol 3-phosphate + H2O => Glycerol + Phosphate | cytosol | 3.1.3.2, 3.1.3.21 | APECO1_RS03990 | -
ALDD3y: Aldehyde dehydrogenase (propanal, NADP) | H2O + NADP+ + Propanal => 2 H+ + NADPH + Propionate (n-C3:0) | cytosol | - | APECO1_RS20545 | -
ALLK: Allose kinase | D-Allose + ATP => ADP + D-Allose 6-phosphate + H+ | cytosol | 2.7.1.55 | APECO1_RS23395 | -
ALLPI: Allose 6-phosphate isomerase | D-Allose 6-phosphate <=> Allulose 6-phosphate | cytosol | 5.3.1.6 | APECO1_RS23430 | -
ALLTAMH: Allantoate amidohydrolase | Allantoate + 2 H2O + 2 H+ => CO2 + 2 Ammonium + (-)-Ureidoglycolate | cytosol | 3.5.3.9 | APECO1_RS02620 | -
URDGLYCD: Ureidoglycolate dehydrogenase | NAD+ + (-)-Ureidoglycolate => H+ + NADH + Oxalureate | cytosol | 1.1.1.154, 1.1.1.350 | APECO1_RS02625 | -
ALTRH: Altronate hydrolase | D-Altronate => 2-Dehydro-3-deoxy-D-gluconate + H2O | cytosol | 4.2.1.7 | APECO1_RS17955 | -
DDGLK: 2-dehydro-3-deoxygluconokinase | 2-Dehydro-3-deoxy-D-gluconate + ATP => 2-Dehydro-3-deoxy-D-gluconate 6-phosphate + ADP + H+ | cytosol | 2.7.1.45, 2.7.1.178 | APECO1_RS20210 | -
ARAI: L-arabinose isomerase | L-Arabinose <=> L-Ribulose | cytosol | 5.3.1.4, 5.3.1.5 | APECO1_RS00340 | -
RBK_L1: L-ribulokinase (L-ribulose) | ATP + L-Ribulose => ADP + H+ + L-Ribulose 5-phosphate | cytosol | 2.7.1.16 | APECO1_RS00345 | -
RBP4E: L-ribulose-phosphate 4-epimerase | L-Ribulose 5-phosphate <=> D-Xylulose 5-phosphate | cytosol | 5.1.3.4 | APECO1_RS24395 or yiaS or APECO1_RS00335 | -
ASCBPL: L-ascorbate 6-phosphate lactonase | L-ascorbate-6-phosphate + H2O => 3-keto-L-gulonate-6-phosphate + H+ | cytosol | 3.1.1.- | APECO1_RS24365 | -
KG6PDC: 3-keto-L-gulonate 6-phosphate decarboxylase | 3-keto-L-gulonate-6-phosphate + H+ => CO2 + L-Xylulose 5-phosphate | cytosol | 4.1.1.85 | ulaD or sgbH | -
X5PL3E: L-xylulose 5-phosphate 3-epimerase | L-Xylulose 5-phosphate => L-Ribulose 5-phosphate | cytosol | 5.-.-.-, 5.1.3.22 | APECO1_RS24390 | -
DAPAL: 2,3-diaminopropionate amonnia lyase | 2,3-diaminopropionate + H2O => 2 Ammonium + Pyruvate | cytosol | 4.3.1.15 | APECO1_RS16310 | -
CYTDH: Cytidine hydrolase | Cytidine + H2O => Cytosine + D-Ribose | cytosol | 3.2.2.3, 3.2.2.8 | rihB or APECO1_RS03130 or APECO1_RS00150 | -
DKGLCNR2x: 2,5-diketo-D-gluconate reductase (NADH) | 2,5-diketo-D-gluconate + H+ + NADH => 5-Dehydro-D-gluconate + NAD+ | cytosol | - | APECO1_RS20380 | -
5DGLCNR: 5-dehydro-D-gluconate reductase | 5-Dehydro-D-gluconate + H+ + NADPH <=> D-Gluconate + NADP+ | cytosol | 1.1.1.69 | APECO1_RS24755 | -
GNK: Gluconokinase | ATP + D-Gluconate => 6-Phospho-D-gluconate + ADP + H+ | cytosol | 2.7.1.12 | idnK or gntK | -
IDOND: L-idonate 5-dehydrogenase | 5-Dehydro-D-gluconate + H+ + NADH <=> L-Idonate + NAD+ | cytosol | 1.1.1.264, 1.1.1.366 | APECO1_RS24760 | -
IDOND2: L-indonate 5-dehydrogenase (NADP) | 5-Dehydro-D-gluconate + H+ + NADPH => L-Idonate + NADP+ | cytosol | 1.1.1.264 | APECO1_RS24760 | -
DKGLCNR2y: 2,5-diketo-D-gluconate reductase (NADPH) | 2,5-diketo-D-gluconate + H+ + NADPH => 5-Dehydro-D-gluconate + NADP+ | cytosol | 1.1.1.215 | APECO1_RS20380 | -
DKGLCNR1: 2,5-diketo-D-gluconate reductase | 2,5-diketo-D-gluconate + H+ + NADPH => 2-Dehydro-L-gulonate + NADP+ | cytosol | - | APECO1_RS01090 or APECO1_RS17490 | -
2DGULRy: 2-dehydro-L-gulonate reductase (NADPH) | 2-Dehydro-L-gulonate + H+ + NADPH => L-Idonate + NADP+ | cytosol | - | APECO1_RS20380 | -
2DGULRGx: 2-Dehydro-L-gulonate reductase to gluconate (NADH) | 2-Dehydro-L-gulonate + H+ + NADH => D-Gluconate + NAD+ | cytosol | - | APECO1_RS20380 | -
2DGULRGy: 2-Dehydro-L-gulonate reductase to gluconate (NADPH) | 2-Dehydro-L-gulonate + H+ + NADPH => D-Gluconate + NADP+ | cytosol | - | APECO1_RS20380 | -
2DGULRx: 2-dehydro-L-gulonate reductase (NADH) | 2-Dehydro-L-gulonate + H+ + NADH => L-Idonate + NAD+ | cytosol | - | APECO1_RS20380 | -
DC6PH: Diacetylchitobiose-6-phosphate hydrolase | Diacetylchitobiose-6-phosphate + H2O => N-Acetyl-D-glucosamine 6-phosphate + N-Acetyl-D-glucosamine | cytosol | - | APECO1_RS09295 | -
DHPTDNR: Dihydropteridine reductase | 6,7-Dihydropteridine + 3 H+ + NADPH => NADP+ + 5,6,7,8-tetrahydropteridine | cytosol | 1.5.1.34 | APECO1_RS02785 | - Closed in the default model.
DHPTDNRN: Dihydropteridine reductase (NADH) | 6,7-Dihydropteridine + 3 H+ + NADH => NAD+ + 5,6,7,8-tetrahydropteridine | cytosol | 1.5.1.34 | APECO1_RS02785 | - Closed in the default model.
DOGULNR: 2,3 dioxo-L-gulonate reductase | 2,3-Dioxo-L-gulonate + H+ + NADH => 3-Dehydro-L-gulonate + NAD+ | cytosol | 1.1.1.130 | APECO1_RS20495 | -
3KGK: 3-keto-L-gulonate kinase | 3-Dehydro-L-gulonate + ATP => 3-keto-L-gulonate-6-phosphate + ADP + H+ | cytosol | 2.7.1.53 | APECO1_RS20525 | -
DTARTD: D(-)-tartrate dehydratase | D-tartrate => H2O + Oxaloacetate | cytosol | 4.2.1.81 | APECO1_RS08655 | -
FCI: L-fucose isomerase | L-Fucose <=> L-fuculose | cytosol | 5.3.1.3 | APECO1_RS15890 | -
FCLK: L-fuculokinase | ATP + L-fuculose => ADP + L-Fuculose 1-phosphate + H+ | cytosol | 2.7.1.51 | APECO1_RS15895 | -
FRUK: Fructose-1-phosphate kinase | ATP + D-Fructose 1-phosphate => ADP + D-Fructose 1,6-bisphosphate + H+ | cytosol | 2.7.1.56 | APECO1_RS12120 | -
G2PP: Glycerol-2-phosphate phosphatase | Glycerol 2-phosphate + H2O => Glycerol + Phosphate | cytosol | 3.1.3.19 | APECO1_RS14365 | -
GALCTD: Galactarate dehydratase | D-Galactarate => 5-Dehydro-4-deoxy-D-glucarate + H2O | cytosol | 4.2.1.42 | APECO1_RS18105 | -
GLCRAL: 5-dehydro-4-deoxyglucarate aldolase | 5-Dehydro-4-deoxy-D-glucarate => 2-Hydroxy-3-oxopropanoate + Pyruvate | cytosol | 4.1.2.20 | APECO1_RS18095 | -
HPYRI: Hydroxypyruvate isomerase | Hydroxypyruvate <=> 2-Hydroxy-3-oxopropanoate | cytosol | 5.3.1.22 | APECO1_RS02585 | -
TRSARr: Tartronate semialdehyde reductase | 2-Hydroxy-3-oxopropanoate + H+ + NADH <=> (R)-Glycerate + NAD+ | cytosol | 1.1.1.60 | APECO1_RS02590 or APECO1_RS18090 | -
GALCTLO: L-galactonate oxidoreductase | L-Galactonate + NAD+ => H+ + NADH + D-Tagaturonate | cytosol | 1.1.1. | APECO1_RS25125 | -
GUI2: Glucuronate isomerase (D-galacturonate) | D-Galacturonate <=> D-Tagaturonate | cytosol | 5.3.1.12 | APECO1_RS17960 | -
TAGURr: Tagaturonate reductase | D-Altronate + NAD+ <=> H+ + NADH + D-Tagaturonate | cytosol | 1.1.1.58 | APECO1_RS08350 | -
G2PPpp: Glycerol 2-phosphate phosphatase (periplasmic) | Glycerol 2-phosphate + H2O => Glycerol + Phosphate | periplasm | 3.1.3.19 | APECO1_RS23205 | -
GALCTND: Galactonate dehydratase | D-Galactonate => 2-Dehydro-3-deoxy-D-galactonate + H2O | cytosol | 4.2.1.140, 4.2.1.6 | APECO1_RS21095 | -
DDGALK: 2-dehydro-3-deoxygalactonokinase | 2-Dehydro-3-deoxy-D-galactonate + ATP => 2-Dehydro-3-deoxy-D-galactonate 6-phosphate + ADP + H+ | cytosol | 2.7.1.58, 2.7.1.178 | APECO1_RS21105 | -
GLCRD: Glucarate dehydratase | D-Glucarate => 5-Dehydro-4-deoxy-D-glucarate + H2O | cytosol | 4.2.1.40 | APECO1_RS15815 or APECO1_RS15810 | -
GALM2pp: Aldose-1-epimerase | Beta D-Galactose => D-Galactose | periplasm | 5.1.3.3 | APECO1_RS03650 | -
GALS3: A-galactosidase (melibiose) | H2O + Melibiose => D-Galactose + D-Glucose | cytosol | 3.2.1.22 | APECO1_RS23580 | -
GALKr: Galactokinase | ATP + D-Galactose <=> ADP + Alpha-D-Galactose 1-phosphate + H+ | cytosol | 2.7.1.6 | APECO1_RS11350 or APECO1_RS03655 | -
GLTPD: Galactitol-1-phosphate dehydrogenase | Galactitol 1-phosphate + NAD+ <=> H+ + NADH + D-Tagatose 6-phosphate | cytosol | 1.1.1.251 | APECO1_RS11715 | -
PFK_2: Phosphofructokinase | ATP + D-Tagatose 6-phosphate => ADP + H+ + D-Tagatose 1,6-biphosphate | cytosol | 2.7.1.11, 2.7.1.144, 2.7.1.56 | APECO1_RS22340 | -
HXCT: Acetyl-CoA:hexanoate-CoA transferase | Acetyl-CoA + Hexanoate (n-C6:0) => Acetate + Hexanoyl-CoA (n-C6:0CoA) | cytosol | 2.8.3.8 | APECO1_RS12400 and APECO1_RS12405 | -
HPYRRx: Hydroxypyruvate reductase (NADH) | H+ + Hydroxypyruvate + NADH => (R)-Glycerate + NAD+ | cytosol | 1.1.1.26, 1.1.1.29, 1.1.1.81 | APECO1_RS05200 or APECO1_RS20380 | -
HPYRRy: Hydroxypyruvate reductase (NADPH) | H+ + Hydroxypyruvate + NADPH => (R)-Glycerate + NADP+ | cytosol | 1.1.1.79, 1.1.1.81 | APECO1_RS05200 or APECO1_RS20380 | -
MALDDH: Malate decarboxylating oxidoreductase (decarboxylating) | D-Malate + NAD+ => CO2 + NADH + Pyruvate | cytosol | 1.1.1.83 | dmlA | -
LACZ: B-galactosidase | H2O + Lactose => D-Galactose + D-Glucose | cytosol | 3.2.1.23, 3.2.1.108 | lacZ | -
LACZpp: B-galactosidase | H2O + Lactose => D-Galactose + D-Glucose | periplasm | 3.2.1.23, 3.2.1.108 | APECO1_RS11930 | -
LYXI: Lyxose isomerase | L-Lyxose => L-Xylulose | cytosol | 5.3.1.- | APECO1_RS22270 | -
XYLK2: L-xylulokinase | ATP + L-Xylulose => ADP + H+ + L-Xylulose 5-phosphate | cytosol | 2.7.1.53 | APECO1_RS00345 or APECO1_RS20525 | -
MANAO: Mannonate oxidoreductase | D-Mannonate + NAD+ <=> D-Fructuronate + H+ + NADH | cytosol | 1.1.1.57 | APECO1_RS24880 | -
GUI1: Glucuronate isomerase (D-glucuronate) | D-Glucuronate <=> D-Fructuronate | cytosol | 5.3.1.12 | APECO1_RS17960 | -
MNNH: D-mannonate hydrolyase | D-Mannonate => 2-Dehydro-3-deoxy-D-gluconate + H2O | cytosol | 4.2.1.8 | APECO1_RS24875 | -
OBTFL: 2-Oxobutanoate formate lyase | 2-Oxobutanoate + CoA => Formate + Propanoyl-CoA | cytosol | 2.3.1.54 | ((APECO1_RS04415 and APECO1_RS18055) and APECO1_RS14580) or (APECO1_RS04415 and APECO1_RS18055) | -
FORCT: Formyl-CoA Transferase | Formyl-CoA(4-) + Oxalate <=> Formate + Oxalyl-CoA | cytosol | 2.8.3.16 | APECO1_RS13385 | -
OXCDC: Oxalyl-CoA decarboxylase | H+ + Oxalyl-CoA => CO2 + Formyl-CoA(4-) | cytosol | 4.1.1.8 | APECO1_RS13380 | -
PGLYCP: Phosphoglycolate phosphatase | 2-Phosphoglycolate + H2O => Glycolate + Phosphate | cytosol | 3.1.3.18 | APECO1_RS19380 | -
GLYCTO3: Glycolate oxidase | Glycolate + Menaquinone 8 => Glyoxylate + Menaquinol 8 | cytosol | - | APECO1_RS17290 and glcF and APECO1_RS17285 | -
GLYCTO4: Glycolate oxidase | 2-Demethylmenaquinone 8 + Glycolate => 2-Demethylmenaquinol 8 + Glyoxylate | cytosol | - | APECO1_RS17290 and glcF and APECO1_RS17285 | -
GLYCTO2: Glycolate oxidase | Glycolate + Ubiquinone-8 => Glyoxylate + Ubiquinol-8 | cytosol | - | APECO1_RS17290 and glcF and APECO1_RS17285 | -
PHYTSpp: Phytase (periplasm) | 6 H2O + Myo-Inositol hexakisphosphate => Myo-Inositol + 6 Phosphate | periplasm | - | APECO1_RS04995 | -
R1PK: Ribose 1-phosphokinase | ATP + Alpha-D-Ribose 1-phosphate => ADP + H+ + D-Ribose 1,5-bisphosphate | cytosol | - | - | -
R15BPK: Ribose-1,5-bisphosphokinase | ATP + D-Ribose 1,5-bisphosphate => ADP + 5-Phospho-alpha-D-ribose 1-diphosphate | cytosol | 2.7.4.23 | APECO1_RS23450 | -
R5PPpp: Ribose 5-phosphate phosphatase | H2O + Alpha-D-Ribose 5-phosphate => Phosphate + D-Ribose | periplasm | - | APECO1_RS23205 | -
RMI: L-rhamnose isomerase | L-Rhamnose <=> L-Rhamnulose | cytosol | 5.3.1.14 | APECO1_RS22270 | -
RMK: Rhamnulokinase | ATP + L-Rhamnulose => ADP + H+ + L-Rhamnulose 1-phosphate | cytosol | 2.7.1.5 | APECO1_RS22275 | -
TAUDO: Taurine dioxygenase | 2-Oxoglutarate + O2 + Taurine => Aminoacetaldehyde + CO2 + H+ + Sulfite + Succinate | cytosol | 1.14.11.17 | APECO1_RS01890 | -
TARTD: L(+)-tartrate dehydratase | L-tartrate => H2O + Oxaloacetate | cytosol | 4.2.1.32 | APECO1_RS17815 and APECO1_RS17820 | -
UACGALPpp: UDP-N-acetyl-D-galactosamine pyrophosphohydrolase (periplasm) | H2O + UDP-N-acetyl-D-galactosamine => N-Acetyl-D-galactosamine 1-phosphate + 2 H+ + UMP | periplasm | 3.6.1.45 | ushA | -
ACGAL1PPpp: N-acetyl-D-galactosamine 1-phosphatase (periplasm) | N-Acetyl-D-galactosamine 1-phosphate + H2O => N-Acetyl-D-galactosamine + Phosphate | periplasm | 3.1.3.10 | - | -
UACGAMPpp: UDP-N-acetyl-D-glucosamine pyrophosphohydrolase (periplasm) | H2O + UDP-N-acetyl-D-glucosamine => N-Acetyl-D-glucosamine 1-phosphate + 2 H+ + UMP | periplasm | 3.6.1.45 | ushA | -
ACGAM1PPpp: N-acetyl-D-glucosamine 1-phosphatase (periplasm) | N-Acetyl-D-glucosamine 1-phosphate + H2O => N-Acetyl-D-glucosamine + Phosphate | periplasm | 3.1.3.10 | - | -
TREHpp: Alpha,alpha-trehalase (periplasm) | H2O + Trehalose => 2 D-Glucose | periplasm | 3.2.1.28 | APECO1_RS06345 | -
UGLCURPpp: UDP-D-glucuronate pyrophosphohydrolase (periplasm) | H2O + UDP-D-glucuronate => D-Glucuronate 1-phosphate + 2 H+ + UMP | periplasm | - | ushA | -
GUR1PPpp: Glucuronate 1-phosphate phosphatase (periplasm) | D-Glucuronate 1-phosphate + H2O => D-Glucuronate + Phosphate | periplasm | - | - | -
URIH: Uridine hydrolase | H2O + Uridine => D-Ribose + Uracil | cytosol | 3.2.2.3 | rihB or APECO1_RS03130 or APECO1_RS00150 | -
UDPGPpp: UDPglucose pyrophosphohydrolase | H2O + UDPglucose => D-Glucose 1-phosphate + 2 H+ + UMP | periplasm | 3.6.1.8, 3.6.1.45, 3.6.1.9 | ushA | -
UDPGALPpp: UDPgalactose pyrophosphohydrolase | H2O + UDPgalactose => Alpha-D-Galactose 1-phosphate + 2 H+ + UMP | periplasm | 3.6.1.45 | ushA | -
GAL1PPpp: D-galactose 1-phosphatase | Alpha-D-Galactose 1-phosphate + H2O => D-Galactose + Phosphate | periplasm | 3.1.3.94 | APECO1_RS05065 | -
XYLI1: Xylose isomerase | D-Xylose <=> D-Xylulose | cytosol | 5.3.1.5 | APECO1_RS20440 | -
XYLK: Xylulokinase | ATP + D-Xylulose => ADP + H+ + D-Xylulose 5-phosphate | cytosol | 2.7.1.17 | APECO1_RS00345 or APECO1_RS20435 | -
PMANM: Phosphomannomutase | D-Mannose 1-phosphate <=> D-Mannose 6-phosphate | cytosol | 5.4.2.8 | APECO1_RS11365 | -
MN6PP: Mannose 6-phosphate phosphatase | H2O + D-Mannose 6-phosphate => D-Mannose + Phosphate | cytosol | - | APECO1_RS03990 | -
HEX4: Hexokinase (D-mannose:ATP) | ATP + D-Mannose => ADP + H+ + D-Mannose 6-phosphate | cytosol | 2.7.1.1, 2.7.1.7 | - | -
CHITPH: Chitobiose-6-phosphate hydrolase | Chitobiose-6-phosphate + H2O => N-Acetyl-D-glucosamine 6-phosphate + N-Acetyl-D-glucosamine | cytosol | - | APECO1_RS09295 | - Closed in the default model.
TAG1PK: D Tagatose 1 phosphate kinase | ATP + D-Tagatose-1-phosphate => ADP + H+ + D-Tagatose 1,6-biphosphate | cytosol | - | APECO1_RS09245 | -
ARGDr: Arginine deiminase | L-Arginine + H2O => L-Citrulline + Ammonium | cytosol | 3.5.3.6 | APECO1_RS24685 | -
PPM2: Phosphopentomutase 2 (deoxyribose) | 2-Deoxy-D-ribose 1-phosphate <=> 2-Deoxy-D-ribose 5-phosphate | cytosol | 5.4.2.7 | APECO1_RS25560 | -
DRPA: Deoxyribose-phosphate aldolase | 2-Deoxy-D-ribose 5-phosphate => Acetaldehyde + Glyceraldehyde 3-phosphate | cytosol | 4.1.2.4 | APECO1_RS25550 | -
ALDD2y: Aldehyde dehydrogenase (acetaldehyde, NADP) | Acetaldehyde + H2O + NADP+ => Acetate + 2 H+ + NADPH | cytosol | 1.2.1.4, 1.2.1.-, 1.2.1.5 | APECO1_RS20545 | -
SALCNH: Salicin hydrolase | H2O + Salicin => 2-(Hydroxymethyl)phenol + D-Glucose | cytosol | 3.2.1.21 | APECO1_RS08405 | -
ARABDI: L-fucose isomerase | D Arabinose <=> D-Ribulose | cytosol | 5.3.1.3 | APECO1_RS15890 | -
ACGAL6PI: Galactosamine-6-phosphate isomerase | N Acetyl D galactosamine 6 phosphate => D-Tagatose 6-phosphate | cytosol | - | APECO1_RS18170 | -
CLBH: Cellobiose hydrolase | Cellobiose => 2 D-Glucose | cytosol | 3.2.1.21, 3.2.1.74 | APECO1_RS08405 | -
CLB6PH: Cellobiose hydrolase | Cellobiose 6 phosphate => D-Glucose 6-phosphate + D-Glucose | cytosol | 3.2.1.86 | APECO1_RS08405 | -